Organism: Homo sapiens
Source: OmniPath curated transcription factor targets

Targets, with the resources that list them (14):
- APOB (apolipoprotein B): CollecTRI, DoRothEA, ExTRI, TRRUST; PMID 1639815, 20007910
- EPO (erythropoietin): CollecTRI, DoRothEA, DoRothEA-A, ExTRI, HTRI, HTRIdb, TFactS, TRRD; PMID 7891708
- MTTP (microsomal triglyceride transfer protein): CollecTRI, ExTRI, TRRUST; PMID 20007910, 22357705
- SERPINC1 (serpin family C member 1): CollecTRI, DoRothEA, TRRUST; PMID 8910619
- HMGCS2 (3-hydroxy-3-methylglutaryl-CoA synthase 2): CollecTRI, DoRothEA, NTNU.Curated, PAZAR; PMID 9464279, 11371553
- APOA2 (apolipoprotein A2): CollecTRI, DoRothEA, TFactS, TRRD, TRRUST; PMID 1639815
- NES (nestin): CollecTRI, PAZAR, TFactS; PMID 10222142
- DR1 (down-regulator of transcription 1): CollecTRI, DoRothEA, TRRUST; PMID 22357705
- CYP19A1 (cytochrome P450 family 19 subfamily A member 1): CollecTRI, DoRothEA, ExTRI, TFactS, TRRD, TRRUST; PMID 11850205, 11973645, 15955695
- CYP17A1 (cytochrome P450 family 17 subfamily A member 1): CollecTRI, DoRothEA, ExTRI, GEREDB, TFactS, TRRUST; PMID 11592817, 12943735, 14765993, 15666827
- PCDH19 (protocadherin 19): CollecTRI, SIGNOR; PMID 34215582
- LHCGR (luteinizing hormone/choriogonadotropin receptor): CollecTRI, DoRothEA, DoRothEA-A, ExTRI, GOA, SIGNOR, TFactS, TRRD, TRRUST; PMID 10644740, 11682620, 12972613
- APOC3 (apolipoprotein C3): CollecTRI, DoRothEA, DoRothEA-A, HTRI, HTRIdb, JASPAR, TFactS, TRRD, TRRUST; PMID 1639815, 7640286
- OXT (oxytocin/neurophysin I prepropeptide): CollecTRI, ExTRI, GEREDB, PAZAR, TFactS; PMID 10601979, 8195142, 12047722

Transcription factor: NR2F1 (nuclear receptor subfamily 2 group F member 1)
